Organism: Homo sapiens

Regulation collected from pathway and interaction resources:
- GSK3B (Glycogen synthase kinase-3 beta) activates (majority of sources) or inhibits [this gene product] [ACSN, Cui2007, HPRD, HPRD-phos, KEGG, Kinexus, NetworKIN, PhosphoPoint, PhosphoSite, RLIMS-P, Reactome, SIGNOR, SPIKE, Sparser, Wang, iPTMnet, phosphoELM; PMID 10385618, 10486203, 11124803, 11152665, 11967263, 12459251, 12615961, 12969793, 14536078, 14663202, 15020233, 15465828, 16039586, 16732330, 16944320, 18167338, 19757160, 20537194, 8524413, 9832503, 10910956, 10766840, 15075324, 16103118, 17570479, 10929713, 11311237, 12413951, 14597415, 16504004, 17046823, 17070615, 17359980, 18328826, 18769147, 18818515, 19071090, 19374252, 19645770, 19767775, 20548028, 21317297, 21347341, 22099186, 22470469, 22922870, 22960641, 23552696, 23565238, 23733133, 24134204, 25142862, 25591548, 26121043, 26902162, 26907733, 27546592, 27695879, 28090171, 29554905, 29969496, 30241373, 30736789, 31680960, 18319725]
- CDK4 (Cyclin-dependent kinase 4) acts on [this gene product] [BioGRID, Cui2007, DIP, HINT, HPRD, InnateDB, IntAct, KEGG, Lit-BM-17, PhosphoPoint, SPIKE, Wang; PMID 21306487, 9372967, 9837900, 19237565, 19470470, 10580009, 15681588, 15735718, 16431923, 21242975, 23007395, 23543736, 24218572, 24855949, 25502805, 25910212, 31217276, 31831640, 33961781, 34591642, 7568034, 8662825, 8756624, 9106657, 9228064, 9447971, 15232106, 19075005, 9150368, 25416956, 25241761, 27107012, 31515488, 10908655, 11160398, 11360184, 12036906, 16985050, 17205132, 18537972, 19767775, 20837141, 23707388, 23718855, 26203195, 8259215, 8867812, 8978686, 9178893, 17145710]
- CTNNB1 (Catenin beta-1) activates (majority of sources) or inhibits [this gene product] [ACSN, HINT, HPRD, InnateDB, NetPath, Wang; PMID 10201372, 10318916, 11955436, 11967263, 12051714, 12663502, 14712077, 15377999, 15810077, 16039586, 16940750, 17143292, 17666529, 18974774, 19020303, 19619488, 19623618, 19751508, 21285352, 22270359, 22290435, 22761862, 23343194, 7542250, 8666229, 11836555, 17146436, 17208333, 17344318]
- CDKN1A (Cyclin-dependent kinase inhibitor 1) inhibits [this gene product] [BioGRID, DIP, HINT, HPRD, InnateDB, IntAct, Lit-BM-17, NetPath, SPIKE, Wang; PMID 8657154, 8242751, 15681588, 16082198, 23007395, 30833792, 31831640, 33961781, 34591642, 7478582, 8662825, 8756624, 9106657, 9632134, 9837900, 25416956, 15232106, 21516116, 21988832, 27107012, 31515488, 12383116, 15695403, 17556661, 23443559, 26203195, 7777546, 17145710]
- LEF1 (Lymphoid enhancer-binding factor 1) activates (majority of sources) or inhibits [this gene product] [ACSN, Wang; PMID 10201372, 10318916, 11955436, 11967263, 12051714, 12663502, 14712077, 15377999, 15810077, 16039586, 16940750, 17143292, 17666529, 18974774, 19020303, 19619488, 19623618, 19751508, 21285352, 22270359, 22290435, 22761862, 23343194, 7542250, 8666229]
- TCF3 (Transcription factor E2-alpha) activates (majority of sources) or inhibits [this gene product] [ACSN, Wang; PMID 10201372, 10318916, 11955436, 11967263, 12051714, 12663502, 14712077, 15377999, 15810077, 16039586, 16940750, 17143292, 17666529, 18974774, 19020303, 19619488, 19623618, 19751508, 21285352, 22270359, 22290435, 22761862, 23343194, 7542250, 8666229]
- TCF4 (Transcription factor 4) activates (majority of sources) or inhibits [this gene product] [ACSN, Wang; PMID 10201372, 10318916, 11955436, 11967263, 12051714, 12663502, 14712077, 15377999, 15810077, 16039586, 16940750, 17143292, 17666529, 18974774, 19020303, 19619488, 19623618, 19751508, 21285352, 22270359, 22290435, 22761862, 23343194, 7542250, 8666229]
- DYRK1A (Dual specificity tyrosine-phosphorylation-regulated kinase 1A) inhibits [this gene product] [HPRD, PhosphoSite, SIGNOR, iPTMnet, phosphoELM; PMID 10766840, 11751903, 15735756, 16103118, 16153639, 16504004, 16601140, 16732330, 17046823, 17081987, 18650423, 19412162, 19767775, 20548028, 20951943, 21241249, 24119401, 24431113, 33521925, 33854232, 33854239]
- RB1 (Retinoblastoma-associated protein) inhibits [this gene product] [BioGRID, CancerCellMap, ELM, HINT, HPRD, Wang; PMID 8490963, 9380698, 19237565, 10486249, 10491434, 11126356, 11593423, 12676926, 15485920, 15681588, 21242975, 31217276, 8449399, 8647086, 8662825, 8867812, 9003781, 9139732, 9178893, 9190208, 9823309]
- HDAC3 (Histone deacetylase 3) inhibits [this gene product] [ACSN, DIP, HPRD; PMID 11001584, 12435627, 15087129, 16054035, 16169709, 16396903, 16406505, 16413481, 16880536, 17000779, 19032343, 19114989, 19809516, 20107231, 20562908, 21234400, 9216996, 16461912, 12048199]
- CDKN1B (Cyclin-dependent kinase inhibitor 1B) inhibits [this gene product] [HINT, HPRD, InnateDB, IntAct, SPIKE, Wang; PMID 10908655, 11360184, 11940657, 16431923, 17053782, 17254966, 26496610, 31831640, 33961781, 34591612, 34591642, 7478582, 9106657, 9632134, 25416956, 17145710]
- CDK6 (Cyclin-dependent kinase 6) acts on [this gene product] [HINT, HPRD, IntAct, Lit-BM-17, PhosphoPoint, SPIKE, Wang; PMID 10580009, 11739795, 12867429, 16096642, 17517622, 19075005, 24855949, 33961781, 34591642, 9447971, 15232106, 11160398, 11360184, 9178893, 16713569]
- CHUK (Inhibitor of nuclear factor kappa-B kinase subunit alpha) inhibits (majority of sources) or activates [this gene product] [ACSN, BEL-Large-Corpus, HPRD, PhosphoPoint, PhosphoSite, RLIMS-P, SIGNOR, Sparser, Wang, iPTMnet, phosphoELM; PMID 16039586, 17143292, 17666529, 18974774, 19619488, 19623618, 21285352, 22290435, 22761862, 23343194, 10766840, 10910956, 16103118, 9832503, 15212693]
- EP300 (Histone acetyltransferase p300) activates [this gene product] [ACSN, BioGRID, HINT, HPRD, Wang; PMID 15576399, 16039586, 17143292, 17306568, 17666529, 19619488, 19623618, 21151179, 21285352, 22290435, 22761862, 23343194, 11788592, 10567390]
- JUN (Transcription factor Jun) activates [this gene product] [ACSN, HINT, Wang; PMID 11274345, 16054035, 16396903, 16406505, 16880536, 17000779, 17439715, 18813803, 19190345, 19219074, 20107231, 8545107, 10567390, 17146436]
- CCNH (Cyclin-H) activates [this gene product] [ACSN, Wang; PMID 11900249, 12459251, 12648680, 12814430, 15703371, 16697054, 16782892, 17386261, 17884153, 19667075, 19809470, 19847258, 7533895]
- CDK7 (Cyclin-dependent kinase 7) activates [this gene product] [ACSN, Wang; PMID 11900249, 12459251, 12648680, 12814430, 15703371, 16697054, 16782892, 17386261, 17884153, 19667075, 19809470, 19847258, 7533895]
- CUL1 (Cullin-1) acts on [this gene product] [ACSN, InnateDB; PMID 11900249, 12648680, 15459660, 15703371, 16697054, 17884153, 18931676, 19270156, 19622404, 19686080, 19809470, 19847258, 9736735]
- MNAT1 (CDK-activating kinase assembly factor MAT1) activates [this gene product] [ACSN, Wang; PMID 11900249, 12459251, 12648680, 12814430, 15703371, 16697054, 16782892, 17386261, 17884153, 19667075, 19809470, 19847258, 7533895]
- RBX1 (E3 ubiquitin-protein ligase RBX1) acts on [this gene product] [ACSN, HPRD; PMID 11900249, 12648680, 15459660, 15703371, 16697054, 17884153, 18931676, 19270156, 19622404, 19686080, 19809470, 19847258, 11311237]
- SKP2 (S-phase kinase-associated protein 2) inhibits [this gene product] [ACSN, SIGNOR; PMID 11900249, 12648680, 15459660, 15703371, 16697054, 17884153, 18931676, 19270156, 19622404, 19686080, 19809470, 19847258, 11439327]
- KLF8 (Krueppel-like factor 8) activates [this gene product] [ACSN, Wang; PMID 15576399, 16039586, 17143292, 17306568, 17666529, 19619488, 19623618, 21151179, 21285352, 22290435, 22761862, 23343194]
- CDK2 (Cyclin-dependent kinase 2) acts on [this gene product] [DIP, HINT, IntAct, Lit-BM-17, NetPath, NetworKIN, PhosphoPoint, SPIKE; PMID 8479754, 26496610, 33961781, 34591642, 8647086, 9840943, 17570479, 23455922, 9178893, 10542199]
- CTBP1 (C-terminal-binding protein 1) inhibits [this gene product] [ACSN, Wang; PMID 16039586, 17143292, 17666529, 18974774, 19619488, 19623618, 21285352, 22290435, 22761862, 23343194]
- HNF1A (Hepatocyte nuclear factor 1-alpha) inhibits [this gene product] [ACSN, Wang; PMID 16039586, 17143292, 17666529, 18974774, 19619488, 19623618, 21285352, 22290435, 22761862, 23343194]
- MAX (Protein max) activates [this gene product] [ACSN, Wang; PMID 12584560, 15121849, 15814658, 16908182, 17558397, 17873522, 2006410, 20551172, 21406394, 8425218]
- MYC (Myc proto-oncogene protein) activates [this gene product] [ACSN, Cui2007, Wang; PMID 12584560, 15121849, 15814658, 16908182, 17558397, 17873522, 2006410, 20551172, 21406394, 8425218]
- TCF7 (Transcription factor 7) inhibits (majority of sources) or activates [this gene product] [ACSN, Wang; PMID 16039586, 17143292, 17666529, 18974774, 19619488, 19623618, 21285352, 22290435, 22761862, 23343194]
- TCF7L1 (Transcription factor 7-like 1) inhibits (majority of sources) or activates [this gene product] [ACSN, Wang; PMID 16039586, 17143292, 17666529, 18974774, 19619488, 19623618, 21285352, 22290435, 22761862, 23343194]
- TCF7L2 (Transcription factor 7-like 2) inhibits (majority of sources) or activates [this gene product] [ACSN, Wang; PMID 16039586, 17143292, 17666529, 18974774, 19619488, 19623618, 21285352, 22290435, 22761862, 23343194]
- CDC25A (M-phase inducer phosphatase 1) activates [this gene product] [ACSN, Wang; PMID 1075565, 15279786, 17303408, 17568790, 17660363, 18073536, 18590585, 18786381, 7575488]
- HDAC1 (Histone deacetylase 1) activates or inhibits [this gene product] [ACSN, SIGNOR, Wang; PMID 15576399, 17666529, 19923891, 20682799, 21734722, 22290435, 22761862, 15713663]
- HDAC2 (Histone deacetylase 2) inhibits (majority of sources) or activates [this gene product] [ACSN, SIGNOR; PMID 15576399, 17666529, 19923891, 20682799, 21734722, 22290435, 22761862, 15713663]
- ESR1 (Estrogen receptor) activates [this gene product] [HINT, HPRD, Lit-BM-17, SPIKE, Wang; PMID 11073968, 15808510, 16061635, 9039267, 8649771]
- CDKN1C (Cyclin-dependent kinase inhibitor 1C) inhibits [this gene product] [HINT, Wang; PMID 10713702, 10764802, 33961781, 34591642]
- DYRK1B (Dual specificity tyrosine-phosphorylation-regulated kinase 1B) inhibits [this gene product] [Kinexus, PhosphoSite, RLIMS-P, SIGNOR, iPTMnet, phosphoELM; PMID 15075324, 15546868, 17046823, 24134204]
- FBXO31 (F-box only protein 31) inhibits [this gene product] [ELM, HINT, SIGNOR, SPIKE; PMID 29279382, 19412162, 24828503, 29343641]
- FOXM1 (Forkhead box protein M1) activates [this gene product] [SPIKE, Wang; PMID 10567581, 11391529, 11572993, 16585184]
- GSK3A (Glycogen synthase kinase-3 alpha) acts on [this gene product] [PhosphoPoint, PhosphoSite; PMID 10766840, 10910956, 16103118, 9832503]
- BRCA1 (Breast cancer type 1 susceptibility protein) activates [this gene product] [HINT, HPRD, SPIKE, Wang; PMID 17334399, 9244350, 16713569]
- CDK1 (Cyclin-dependent kinase 1) acts on [this gene product] [DIP, HINT, PhosphoPoint; PMID 8479754, 26496610, 33961781]
- STAT3 (Signal transducer and activator of transcription 3) activates [this gene product] [BioGRID, HINT, HPRD, Wang; PMID 11279133, 15659654, 15950906]
- TAF1 (Transcription initiation factor TFIID subunit 1) acts on [this gene product] [HINT, HPRD, PhosphoPoint, SPIKE; PMID 11126356, 9926939, 16713569]
- CDKN2A (Tumor suppressor ARF) inhibits [this gene product] [HINT, Wang; PMID 10580009, 26496610]
- CDKN2A (Cyclin-dependent kinase inhibitor 2A) inhibits [this gene product] [HINT, Wang; PMID 10580009, 26496610]
- CUL1+RBX1+SKP1 complex inhibits [this gene product] [SIGNOR; PMID 11439327, 17205132]
- ELAVL1 (ELAV-like protein 1) activates [this gene product] [HINT, KEGG; PMID 15257295, 19114552]
- FOS (Protein c-Fos) activates [this gene product] [HINT, InnateDB, Wang; PMID 10567390, 17146436]
- GDE1 (Glycerophosphodiester phosphodiesterase 1) inhibits [this gene product] [SPIKE; PMID 18931683, 21741842]
- MIR17HG (Putative microRNA 17 host gene protein) inhibits [this gene product] [SPIKE; PMID 18695042, 19823025]
- ARID4B+BRMS1+HDAC1+HDAC2+ING1+ING2+RBBP4+RBBP7+RBP1+SAP18+SAP30+SIN3A+SUDS3 complex inhibits [this gene product] [SPIKE; PMID 20574448]
- BTG2 (Protein BTG2) inhibits [this gene product] [SPIKE, Wang; PMID 10669755]
- CRYAB+CUL1+FBXO4+SKP1 complex inhibits [this gene product] [SPIKE; PMID 17081987]
- CUL1+FBXO31+RBX1+SKP1 complex activates (majority of sources) or inhibits [this gene product] [SPIKE; PMID 19412162]
- CUL7+RBX1+SKP1 complex inhibits [this gene product] [SIGNOR; PMID 17205132]
- EGFR (Epidermal growth factor receptor) activates [this gene product] [PhosphoPoint, SPIKE; PMID 7945309]
- EHMT1 (Histone-lysine N-methyltransferase EHMT1) activates [this gene product] [SPIKE; PMID 19010785]
- FBXW8 (F-box/WD repeat-containing protein 8) inhibits [this gene product] [SIGNOR, SPIKE; PMID 17205132]
- GTF2I (General transcription factor II-I) activates [this gene product] [SPIKE; PMID 16314517]
- HACE1 (E3 ubiquitin-protein ligase HACE1) inhibits [this gene product] [SIGNOR; PMID 17694067]
- MAPK14 (Mitogen-activated protein kinase 14) activates [this gene product] [SIGNOR; PMID 20626350]
- NCOA3 (Nuclear receptor coactivator 3) activates [this gene product] [HPRD, Wang; PMID 9832502]
- NFKB1+RELA complex activates [this gene product] [SIGNOR; PMID 20219869]
- PRKACA (cAMP-dependent protein kinase catalytic subunit alpha) acts on [this gene product] [HPRD, HPRD-phos, Kinexus, PhosphoPoint, PhosphoSite, SIGNOR, iPTMnet, phosphoELM; PMID 8058338]
- RASSF1 (Ras association domain-containing protein 1) inhibits [this gene product] [KEGG, SPIKE; PMID 12024041]
- SP1 (Transcription factor Sp1) activates [this gene product] [HPRD, Wang; PMID 10850422]
- UHRF2 (E3 ubiquitin-protein ligase UHRF2) inhibits [this gene product] [IntAct, Lit-BM-17, SIGNOR; PMID 21952639]
- Signalling regulators without a cited paper, each activates [this gene product]: AGAP2, ATF2, BRAF, CDC37, CREB1, DDAH2, E2F1, E2F4, ELK1, ETS1, FOSL1, FOSL2, FOXA1, GADD45A, IGF1, IL4, JUP, LEP, NFKB1, NFKB2, NMI, NOTCH1, ONECUT1, PAK1, PDGFA, PIK3CA, PIK3R1, PLAT, POU2F1, POU4F2, RAC1, RBPJ, RELA, SMAD4, STAT1, STAT2, STAT4, STAT5A, STAT5B, STAT6, TERT, TFDP1, ZBTB17 [Wang]; MAPK1, MAPK3 [KEGG-MEDICUS, Wang]
- Signalling regulators without a cited paper, each inhibits [this gene product]: BANP, BCL2, CDH1, CDKN2B, CDKN2C, CDKN2D, CREBBP, DACH1, ESR2, HBP1, ISG15, MAPK12, NFIA, NFIB, NFIC, NR3C1, RANBP3, TLE1, TLE5 [Wang]
- Signalling regulators without a cited paper, each acts on [this gene product]: PRKX, PRKY [HPRD, PhosphoSite, phosphoELM]
- NFKB1 complex induces transcription of [this gene product] [DoRothEA-A, ExTRI, HTRI, NTNU.Curated, TFactS, TRRUST; PMID 10082535, 10409765, 10464245, 10523665, 11027278, 11861406, 12759391, 12808109, 12894581, 14530270, 14689584, 15131058, 15728509, 15755876, 15756023, 15798085, 15856023, 15870875, 16260626, 16331275, 16387740, 16453001, 16990795, 16998474, 17008396, 17098279, 17149750, 17407600, 17673602, 17944672, 18174238, 18184402, 18226221, 18341653, 18566231, 19263436, 19766095, 19800042, 20103608, 20420878, 20538607, 20922712, 21056029, 22306268, 22835384]
- NFKB1+NFKB2 complex induces transcription of [this gene product] [DoRothEA-A, ExTRI, HTRI, NTNU.Curated, TFactS, TRRUST; PMID 10082535, 10409765, 10464245, 10523665, 11027278, 11861406, 12759391, 12808109, 12894581, 14530270, 14689584, 15131058, 15728509, 15755876, 15756023, 15798085, 15856023, 15870875, 16260626, 16331275, 16387740, 16453001, 16990795, 16998474, 17008396, 17098279, 17149750, 17407600, 17673602, 17944672, 18174238, 18184402, 18226221, 18341653, 18566231, 19263436, 19766095, 19800042, 20103608, 20420878, 20538607, 20922712, 21056029, 22306268, 22835384]
- NFKB1+REL complex induces transcription of [this gene product] [DoRothEA-A, ExTRI, HTRI, NTNU.Curated, TFactS, TRRUST; PMID 10082535, 10409765, 10464245, 10523665, 11027278, 11861406, 12759391, 12808109, 12894581, 14530270, 14689584, 15131058, 15728509, 15755876, 15756023, 15798085, 15856023, 15870875, 16260626, 16331275, 16387740, 16453001, 16990795, 16998474, 17008396, 17098279, 17149750, 17407600, 17673602, 17944672, 18174238, 18184402, 18226221, 18341653, 18566231, 19263436, 19766095, 19800042, 20103608, 20420878, 20538607, 20922712, 21056029, 22306268, 22835384]
- NFKB1+RELA complex induces transcription of [this gene product] [DoRothEA-A, ExTRI, HTRI, NTNU.Curated, TFactS, TRRUST; PMID 10082535, 10409765, 10464245, 10523665, 11027278, 11861406, 12759391, 12808109, 12894581, 14530270, 14689584, 15131058, 15728509, 15755876, 15756023, 15798085, 15856023, 15870875, 16260626, 16331275, 16387740, 16453001, 16990795, 16998474, 17008396, 17098279, 17149750, 17407600, 17673602, 17944672, 18174238, 18184402, 18226221, 18341653, 18566231, 19263436, 19766095, 19800042, 20103608, 20420878, 20538607, 20922712, 21056029, 22306268, 22835384]
- NFKB1+RELB complex induces transcription of [this gene product] [DoRothEA-A, ExTRI, HTRI, NTNU.Curated, TFactS, TRRUST; PMID 10082535, 10409765, 10464245, 10523665, 11027278, 11861406, 12759391, 12808109, 12894581, 14530270, 14689584, 15131058, 15728509, 15755876, 15756023, 15798085, 15856023, 15870875, 16260626, 16331275, 16387740, 16453001, 16990795, 16998474, 17008396, 17098279, 17149750, 17407600, 17673602, 17944672, 18174238, 18184402, 18226221, 18341653, 18566231, 19263436, 19766095, 19800042, 20103608, 20420878, 20538607, 20922712, 21056029, 22306268, 22835384]
- NFKB2 complex induces transcription of [this gene product] [DoRothEA-A, ExTRI, HTRI, NTNU.Curated, TFactS, TRRUST; PMID 10082535, 10409765, 10464245, 10523665, 11027278, 11861406, 12759391, 12808109, 12894581, 14530270, 14689584, 15131058, 15728509, 15755876, 15756023, 15798085, 15856023, 15870875, 16260626, 16331275, 16387740, 16453001, 16990795, 16998474, 17008396, 17098279, 17149750, 17407600, 17673602, 17944672, 18174238, 18184402, 18226221, 18341653, 18566231, 19263436, 19766095, 19800042, 20103608, 20420878, 20538607, 20922712, 21056029, 22306268, 22835384]
- NFKB2+REL complex induces transcription of [this gene product] [DoRothEA-A, ExTRI, HTRI, NTNU.Curated, TFactS, TRRUST; PMID 10082535, 10409765, 10464245, 10523665, 11027278, 11861406, 12759391, 12808109, 12894581, 14530270, 14689584, 15131058, 15728509, 15755876, 15756023, 15798085, 15856023, 15870875, 16260626, 16331275, 16387740, 16453001, 16990795, 16998474, 17008396, 17098279, 17149750, 17407600, 17673602, 17944672, 18174238, 18184402, 18226221, 18341653, 18566231, 19263436, 19766095, 19800042, 20103608, 20420878, 20538607, 20922712, 21056029, 22306268, 22835384]
- NFKB2+RELA complex induces transcription of [this gene product] [DoRothEA-A, ExTRI, HTRI, NTNU.Curated, TFactS, TRRUST; PMID 10082535, 10409765, 10464245, 10523665, 11027278, 11861406, 12759391, 12808109, 12894581, 14530270, 14689584, 15131058, 15728509, 15755876, 15756023, 15798085, 15856023, 15870875, 16260626, 16331275, 16387740, 16453001, 16990795, 16998474, 17008396, 17098279, 17149750, 17407600, 17673602, 17944672, 18174238, 18184402, 18226221, 18341653, 18566231, 19263436, 19766095, 19800042, 20103608, 20420878, 20538607, 20922712, 21056029, 22306268, 22835384]
- NFKB2+RELB complex induces transcription of [this gene product] [DoRothEA-A, ExTRI, HTRI, NTNU.Curated, TFactS, TRRUST; PMID 10082535, 10409765, 10464245, 10523665, 11027278, 11861406, 12759391, 12808109, 12894581, 14530270, 14689584, 15131058, 15728509, 15755876, 15756023, 15798085, 15856023, 15870875, 16260626, 16331275, 16387740, 16453001, 16990795, 16998474, 17008396, 17098279, 17149750, 17407600, 17673602, 17944672, 18174238, 18184402, 18226221, 18341653, 18566231, 19263436, 19766095, 19800042, 20103608, 20420878, 20538607, 20922712, 21056029, 22306268, 22835384]
- REL complex induces transcription of [this gene product] [DoRothEA-A, ExTRI, HTRI, NTNU.Curated, TFactS, TRRUST; PMID 10082535, 10409765, 10464245, 10523665, 11027278, 11861406, 12759391, 12808109, 12894581, 14530270, 14689584, 15131058, 15728509, 15755876, 15756023, 15798085, 15856023, 15870875, 16260626, 16331275, 16387740, 16453001, 16990795, 16998474, 17008396, 17098279, 17149750, 17407600, 17673602, 17944672, 18174238, 18184402, 18226221, 18341653, 18566231, 19263436, 19766095, 19800042, 20103608, 20420878, 20538607, 20922712, 21056029, 22306268, 22835384]
- RELA complex induces transcription of [this gene product] [DoRothEA-A, ExTRI, HTRI, NTNU.Curated, TFactS, TRRUST; PMID 10082535, 10409765, 10464245, 10523665, 11027278, 11861406, 12759391, 12808109, 12894581, 14530270, 14689584, 15131058, 15728509, 15755876, 15756023, 15798085, 15856023, 15870875, 16260626, 16331275, 16387740, 16453001, 16990795, 16998474, 17008396, 17098279, 17149750, 17407600, 17673602, 17944672, 18174238, 18184402, 18226221, 18341653, 18566231, 19263436, 19766095, 19800042, 20103608, 20420878, 20538607, 20922712, 21056029, 22306268, 22835384]
- RELA+RELB complex induces transcription of [this gene product] [DoRothEA-A, ExTRI, HTRI, NTNU.Curated, TFactS, TRRUST; PMID 10082535, 10409765, 10464245, 10523665, 11027278, 11861406, 12759391, 12808109, 12894581, 14530270, 14689584, 15131058, 15728509, 15755876, 15756023, 15798085, 15856023, 15870875, 16260626, 16331275, 16387740, 16453001, 16990795, 16998474, 17008396, 17098279, 17149750, 17407600, 17673602, 17944672, 18174238, 18184402, 18226221, 18341653, 18566231, 19263436, 19766095, 19800042, 20103608, 20420878, 20538607, 20922712, 21056029, 22306268, 22835384]
- RELB complex induces transcription of [this gene product] [DoRothEA-A, ExTRI, HTRI, NTNU.Curated, TFactS, TRRUST; PMID 10082535, 10409765, 10464245, 10523665, 11027278, 11861406, 12759391, 12808109, 12894581, 14530270, 14689584, 15131058, 15728509, 15755876, 15756023, 15798085, 15856023, 15870875, 16260626, 16331275, 16387740, 16453001, 16990795, 16998474, 17008396, 17098279, 17149750, 17407600, 17673602, 17944672, 18174238, 18184402, 18226221, 18341653, 18566231, 19263436, 19766095, 19800042, 20103608, 20420878, 20538607, 20922712, 21056029, 22306268, 22835384]
- REL+RELA complex induces transcription of [this gene product] [DoRothEA-A, ExTRI, HTRI, NTNU.Curated, TFactS, TRRUST; PMID 10082535, 10409765, 10464245, 10523665, 11027278, 11861406, 12759391, 12808109, 12894581, 14530270, 14689584, 15131058, 15728509, 15755876, 15756023, 15798085, 15856023, 15870875, 16260626, 16331275, 16387740, 16453001, 16990795, 16998474, 17008396, 17098279, 17149750, 17407600, 17673602, 17944672, 18174238, 18184402, 18226221, 18341653, 18566231, 19263436, 19766095, 19800042, 20103608, 20420878, 20538607, 20922712, 21056029, 22306268, 22835384]
- REL+RELB complex induces transcription of [this gene product] [DoRothEA-A, ExTRI, HTRI, NTNU.Curated, TFactS, TRRUST; PMID 10082535, 10409765, 10464245, 10523665, 11027278, 11861406, 12759391, 12808109, 12894581, 14530270, 14689584, 15131058, 15728509, 15755876, 15756023, 15798085, 15856023, 15870875, 16260626, 16331275, 16387740, 16453001, 16990795, 16998474, 17008396, 17098279, 17149750, 17407600, 17673602, 17944672, 18174238, 18184402, 18226221, 18341653, 18566231, 19263436, 19766095, 19800042, 20103608, 20420878, 20538607, 20922712, 21056029, 22306268, 22835384]
- FOSB+JUN complex induces transcription of [this gene product] [DoRothEA-A, ExTRI, GEREDB, HTRI, NTNU.Curated, TFactS, TRRUST; PMID 10066798, 10500157, 10567390, 10790372, 11402335, 11410592, 11432833, 11745411, 12794082, 14672732, 15143165, 15282324, 15467760, 15574422, 15574764, 15706412, 15994313, 16393119, 16860316, 17166846, 17278098, 17477349, 17496887, 17501623, 17637753, 17670745, 18084253, 19435822, 19499154, 19622016, 20037604, 20188076, 20200942, 20220142, 20482821, 21135252, 21474819, 22550166, 22853846, 24190040, 8917510, 9710644, 9878062]
- FOSB+JUNB complex induces transcription of [this gene product] [DoRothEA-A, ExTRI, GEREDB, HTRI, NTNU.Curated, TFactS, TRRUST; PMID 10066798, 10500157, 10567390, 10790372, 11402335, 11410592, 11432833, 11745411, 12794082, 14672732, 15143165, 15282324, 15467760, 15574422, 15574764, 15706412, 15994313, 16393119, 16860316, 17166846, 17278098, 17477349, 17496887, 17501623, 17637753, 17670745, 18084253, 19435822, 19499154, 19622016, 20037604, 20188076, 20200942, 20220142, 20482821, 21135252, 21474819, 22550166, 22853846, 24190040, 8917510, 9710644, 9878062]
- FOSB+JUND complex induces transcription of [this gene product] [DoRothEA-A, ExTRI, GEREDB, HTRI, NTNU.Curated, TFactS, TRRUST; PMID 10066798, 10500157, 10567390, 10790372, 11402335, 11410592, 11432833, 11745411, 12794082, 14672732, 15143165, 15282324, 15467760, 15574422, 15574764, 15706412, 15994313, 16393119, 16860316, 17166846, 17278098, 17477349, 17496887, 17501623, 17637753, 17670745, 18084253, 19435822, 19499154, 19622016, 20037604, 20188076, 20200942, 20220142, 20482821, 21135252, 21474819, 22550166, 22853846, 24190040, 8917510, 9710644, 9878062]
- FOSL1+JUN complex induces transcription of [this gene product] [DoRothEA-A, ExTRI, GEREDB, HTRI, NTNU.Curated, TFactS, TRRUST; PMID 10066798, 10500157, 10567390, 10790372, 11402335, 11410592, 11432833, 11745411, 12794082, 14672732, 15143165, 15282324, 15467760, 15574422, 15574764, 15706412, 15994313, 16393119, 16860316, 17166846, 17278098, 17477349, 17496887, 17501623, 17637753, 17670745, 18084253, 19435822, 19499154, 19622016, 20037604, 20188076, 20200942, 20220142, 20482821, 21135252, 21474819, 22550166, 22853846, 24190040, 8917510, 9710644, 9878062]
- FOSL1+JUNB complex induces transcription of [this gene product] [DoRothEA-A, ExTRI, GEREDB, HTRI, NTNU.Curated, TFactS, TRRUST; PMID 10066798, 10500157, 10567390, 10790372, 11402335, 11410592, 11432833, 11745411, 12794082, 14672732, 15143165, 15282324, 15467760, 15574422, 15574764, 15706412, 15994313, 16393119, 16860316, 17166846, 17278098, 17477349, 17496887, 17501623, 17637753, 17670745, 18084253, 19435822, 19499154, 19622016, 20037604, 20188076, 20200942, 20220142, 20482821, 21135252, 21474819, 22550166, 22853846, 24190040, 8917510, 9710644, 9878062]
- FOSL1+JUND complex induces transcription of [this gene product] [DoRothEA-A, ExTRI, GEREDB, HTRI, NTNU.Curated, TFactS, TRRUST; PMID 10066798, 10500157, 10567390, 10790372, 11402335, 11410592, 11432833, 11745411, 12794082, 14672732, 15143165, 15282324, 15467760, 15574422, 15574764, 15706412, 15994313, 16393119, 16860316, 17166846, 17278098, 17477349, 17496887, 17501623, 17637753, 17670745, 18084253, 19435822, 19499154, 19622016, 20037604, 20188076, 20200942, 20220142, 20482821, 21135252, 21474819, 22550166, 22853846, 24190040, 8917510, 9710644, 9878062]
- FOSL2+JUN complex induces transcription of [this gene product] [DoRothEA-A, ExTRI, GEREDB, HTRI, NTNU.Curated, TFactS, TRRUST; PMID 10066798, 10500157, 10567390, 10790372, 11402335, 11410592, 11432833, 11745411, 12794082, 14672732, 15143165, 15282324, 15467760, 15574422, 15574764, 15706412, 15994313, 16393119, 16860316, 17166846, 17278098, 17477349, 17496887, 17501623, 17637753, 17670745, 18084253, 19435822, 19499154, 19622016, 20037604, 20188076, 20200942, 20220142, 20482821, 21135252, 21474819, 22550166, 22853846, 24190040, 8917510, 9710644, 9878062]
- FOSL2+JUNB complex induces transcription of [this gene product] [DoRothEA-A, ExTRI, GEREDB, HTRI, NTNU.Curated, TFactS, TRRUST; PMID 10066798, 10500157, 10567390, 10790372, 11402335, 11410592, 11432833, 11745411, 12794082, 14672732, 15143165, 15282324, 15467760, 15574422, 15574764, 15706412, 15994313, 16393119, 16860316, 17166846, 17278098, 17477349, 17496887, 17501623, 17637753, 17670745, 18084253, 19435822, 19499154, 19622016, 20037604, 20188076, 20200942, 20220142, 20482821, 21135252, 21474819, 22550166, 22853846, 24190040, 8917510, 9710644, 9878062]
- FOSL2+JUND complex induces transcription of [this gene product] [DoRothEA-A, ExTRI, GEREDB, HTRI, NTNU.Curated, TFactS, TRRUST; PMID 10066798, 10500157, 10567390, 10790372, 11402335, 11410592, 11432833, 11745411, 12794082, 14672732, 15143165, 15282324, 15467760, 15574422, 15574764, 15706412, 15994313, 16393119, 16860316, 17166846, 17278098, 17477349, 17496887, 17501623, 17637753, 17670745, 18084253, 19435822, 19499154, 19622016, 20037604, 20188076, 20200942, 20220142, 20482821, 21135252, 21474819, 22550166, 22853846, 24190040, 8917510, 9710644, 9878062]
- FOS+JUN complex induces transcription of [this gene product] [DoRothEA-A, ExTRI, GEREDB, HTRI, NTNU.Curated, TFactS, TRRUST; PMID 10066798, 10500157, 10567390, 10790372, 11402335, 11410592, 11432833, 11745411, 12794082, 14672732, 15143165, 15282324, 15467760, 15574422, 15574764, 15706412, 15994313, 16393119, 16860316, 17166846, 17278098, 17477349, 17496887, 17501623, 17637753, 17670745, 18084253, 19435822, 19499154, 19622016, 20037604, 20188076, 20200942, 20220142, 20482821, 21135252, 21474819, 22550166, 22853846, 24190040, 8917510, 9710644, 9878062]
- FOS+JUNB complex induces transcription of [this gene product] [DoRothEA-A, ExTRI, GEREDB, HTRI, NTNU.Curated, TFactS, TRRUST; PMID 10066798, 10500157, 10567390, 10790372, 11402335, 11410592, 11432833, 11745411, 12794082, 14672732, 15143165, 15282324, 15467760, 15574422, 15574764, 15706412, 15994313, 16393119, 16860316, 17166846, 17278098, 17477349, 17496887, 17501623, 17637753, 17670745, 18084253, 19435822, 19499154, 19622016, 20037604, 20188076, 20200942, 20220142, 20482821, 21135252, 21474819, 22550166, 22853846, 24190040, 8917510, 9710644, 9878062]
- FOS+JUND complex induces transcription of [this gene product] [DoRothEA-A, ExTRI, GEREDB, HTRI, NTNU.Curated, TFactS, TRRUST; PMID 10066798, 10500157, 10567390, 10790372, 11402335, 11410592, 11432833, 11745411, 12794082, 14672732, 15143165, 15282324, 15467760, 15574422, 15574764, 15706412, 15994313, 16393119, 16860316, 17166846, 17278098, 17477349, 17496887, 17501623, 17637753, 17670745, 18084253, 19435822, 19499154, 19622016, 20037604, 20188076, 20200942, 20220142, 20482821, 21135252, 21474819, 22550166, 22853846, 24190040, 8917510, 9710644, 9878062]
- JUN complex induces transcription of [this gene product] [DoRothEA-A, ExTRI, GEREDB, HTRI, NTNU.Curated, TFactS, TRRUST; PMID 10066798, 10500157, 10567390, 10790372, 11402335, 11410592, 11432833, 11745411, 12794082, 14672732, 15143165, 15282324, 15467760, 15574422, 15574764, 15706412, 15994313, 16393119, 16860316, 17166846, 17278098, 17477349, 17496887, 17501623, 17637753, 17670745, 18084253, 19435822, 19499154, 19622016, 20037604, 20188076, 20200942, 20220142, 20482821, 21135252, 21474819, 22550166, 22853846, 24190040, 8917510, 9710644, 9878062]
- JUNB complex induces transcription of [this gene product] [DoRothEA-A, ExTRI, GEREDB, HTRI, NTNU.Curated, TFactS, TRRUST; PMID 10066798, 10500157, 10567390, 10790372, 11402335, 11410592, 11432833, 11745411, 12794082, 14672732, 15143165, 15282324, 15467760, 15574422, 15574764, 15706412, 15994313, 16393119, 16860316, 17166846, 17278098, 17477349, 17496887, 17501623, 17637753, 17670745, 18084253, 19435822, 19499154, 19622016, 20037604, 20188076, 20200942, 20220142, 20482821, 21135252, 21474819, 22550166, 22853846, 24190040, 8917510, 9710644, 9878062]
- JUNB+JUND complex induces transcription of [this gene product] [DoRothEA-A, ExTRI, GEREDB, HTRI, NTNU.Curated, TFactS, TRRUST; PMID 10066798, 10500157, 10567390, 10790372, 11402335, 11410592, 11432833, 11745411, 12794082, 14672732, 15143165, 15282324, 15467760, 15574422, 15574764, 15706412, 15994313, 16393119, 16860316, 17166846, 17278098, 17477349, 17496887, 17501623, 17637753, 17670745, 18084253, 19435822, 19499154, 19622016, 20037604, 20188076, 20200942, 20220142, 20482821, 21135252, 21474819, 22550166, 22853846, 24190040, 8917510, 9710644, 9878062]
- JUND complex induces transcription of [this gene product] [DoRothEA-A, ExTRI, GEREDB, HTRI, NTNU.Curated, TFactS, TRRUST; PMID 10066798, 10500157, 10567390, 10790372, 11402335, 11410592, 11432833, 11745411, 12794082, 14672732, 15143165, 15282324, 15467760, 15574422, 15574764, 15706412, 15994313, 16393119, 16860316, 17166846, 17278098, 17477349, 17496887, 17501623, 17637753, 17670745, 18084253, 19435822, 19499154, 19622016, 20037604, 20188076, 20200942, 20220142, 20482821, 21135252, 21474819, 22550166, 22853846, 24190040, 8917510, 9710644, 9878062]
- JUN+JUNB complex induces transcription of [this gene product] [DoRothEA-A, ExTRI, GEREDB, HTRI, NTNU.Curated, TFactS, TRRUST; PMID 10066798, 10500157, 10567390, 10790372, 11402335, 11410592, 11432833, 11745411, 12794082, 14672732, 15143165, 15282324, 15467760, 15574422, 15574764, 15706412, 15994313, 16393119, 16860316, 17166846, 17278098, 17477349, 17496887, 17501623, 17637753, 17670745, 18084253, 19435822, 19499154, 19622016, 20037604, 20188076, 20200942, 20220142, 20482821, 21135252, 21474819, 22550166, 22853846, 24190040, 8917510, 9710644, 9878062]
- JUN+JUND complex induces transcription of [this gene product] [DoRothEA-A, ExTRI, GEREDB, HTRI, NTNU.Curated, TFactS, TRRUST; PMID 10066798, 10500157, 10567390, 10790372, 11402335, 11410592, 11432833, 11745411, 12794082, 14672732, 15143165, 15282324, 15467760, 15574422, 15574764, 15706412, 15994313, 16393119, 16860316, 17166846, 17278098, 17477349, 17496887, 17501623, 17637753, 17670745, 18084253, 19435822, 19499154, 19622016, 20037604, 20188076, 20200942, 20220142, 20482821, 21135252, 21474819, 22550166, 22853846, 24190040, 8917510, 9710644, 9878062]
- ESR1 (Estrogen receptor) induces transcription of [this gene product] [DoRothEA-A, ExTRI, HTRIdb, IntAct, KEGG, NTNU.Curated, PAZAR, RegNetwork, SIGNOR, TFe, TRED, TRRUST, DoRothEA confidence A; PMID 10500157, 11358796, 11410592, 11477579, 11844790, 11986316, 12554765, 12808053, 12929585, 14764652, 15026472, 15178330, 15217513, 15282324, 15496458, 15808510, 16809759, 16860316, 16980581, 17166846, 17681750, 17914104, 17998543, 18245487, 18414489, 18997820, 19858209, 20821348, 21505052, 22266855, 22396492, 22521644, 22892083, 22948256, 23108396, 23864650, 23891847, 9832502]
- JUN (Transcription factor Jun) activates (majority of sources) or inhibits [this gene product] [DoRothEA-A, ExTRI, HTRI, HTRIdb, KEGG, NTNU.Curated, RegNetwork, TFactS, TRED, TRRUST, DoRothEA confidence A; PMID 10066798, 10500157, 10567390, 10790372, 11402335, 11410592, 11432833, 11745411, 12794082, 14672732, 15282324, 15467760, 15574422, 15574764, 15994313, 16393119, 16860316, 17166846, 17278098, 17477349, 17496887, 17501623, 17637753, 17670745, 18084253, 19435822, 19499154, 19622016, 20037604, 20220142, 20482821, 21135252, 21474819, 22550166, 22853846, 24190040, 8917510, 9878062]

Intercellular roles and location: intracellular, tight junction
SIGNOR pathways: Acute Myeloid Leukemia; Tenascin-C in PDAC
NetPath pathways: Advanced glycation end-products (AGE/RAGE); Androgen receptor (AR); Prolactin; Transforming growth factor beta (TGF-beta) receptor; Wnt

Target: CCND1 (part 1 of 2)
Identifier: P24385
Protein name: G1/S-specific cyclin-D1